Schematic diagram representing the hypothetical mechanisms of the insulin-dependent systemic (I) and insulin-independent direct (II) effects of metformin in the endometrium
Direct effects of metformin in the endometrium: a hypothetical mechanism for the treatment of women with PCOS and endometrial carcinoma. Ruijin Shao, et al. J Exp Clin Cancer Res. 2014;33(1):41-41. PMC4036091, F2

A schematic diagram representing the hypothetical mechanisms of the insulin-dependent systemic (I) and insulin-independent direct (II) effects of metformin in the endometrium. In the endometrium, binding of insulin and IGF-1 ligands to their receptors INSR and/or IGF-1R as homodimers or heterodimers leads to the activation of downstream signaling pathways, including the PI3K/AKT/mTOR pathway. A number of studies have demonstrated that in vitro enhancement of the PI3K/AKT/mTOR cascade in multiple cancer cells – including type I EC cell lines – ultimately results in specific cellular outcomes including cell proliferation, cell death, cell cycle arrest, and protein translation. Thus, activation of the PI3K/AKT/mTOR cascade might be the underlying mechanism behind the initiation and progression of EC in women with PCOS. Because AMPK, mTOR, and GLUT4 are considered to be central factors that are targeted by metformin, and because various OCTs and MATEs that mediate the metformin uptake and excretion are present in endometrial epithelial and stromal cells, we propose the following two mechanisms of metformin-induced inhibition of the PI3K/AKT/mTOR cascade in PCOS women with early stage EC. (1) Metformin activates the AMPK pathway in the liver and suppresses hepatic gluconeogenesis. This leads to reduced levels of circulating insulin and glucose, and this lack of substrates for IR/IGF-1R binding disrupts the activation of insulin/IGF-1 signaling pathways in the endometrial cancer cells. (2) In the endometrium, metformin either directly targets members of the AMPK, mTOR, and GLUT4 axis in endometrial cancer cells through the activity of epithelial OCTs and MATEs, or through stromal OCTs and MATEs in a paracrine manner to inhibit epithelia-derived cancer cell proliferation and growth. Thick horizontal red lines indicate inhibitory effects of metformin. For references, see the text.

Automatic matches of the figure's words to Homo sapiens gene names (unchecked): IGF1R, IRS1, PTEN, TSC2, TSC1, MTOR
